Protoheme biosynthesis in Yersinia pestis (strain Pestoides F)

Class: Porphyrin-containing compound metabolism

Sub-pathway: protoheme from protoporphyrin-IX
Step 1 of 1: Ferrochelatase, gene hemH (YPDSF_2753), UniProt A4TPA3, EC 4.98.1.1
  heme b + 2 H(+) = protoporphyrin IX + Fe(2+) [RHEA:22584]
  Location: Cytoplasm
  Evidence for the pathway: by sequence model
